sodium channel inhibition leading to increased predation
Adverse outcome pathway 93, AOP-Wiki. Short name: sodium channel inhibition 2

Events in order:
1. Molecular initiating event: Inhibition, sodium channel [molecular level]
2. Key event: Reduced, swimming speed [individual level]
3. Key event: Decreased, Sodium conductance 1 [cellular level]
4. Adverse outcome: Increased, predation [population level]

Causal links:
- Inhibition, sodium channel -> Decreased, Sodium conductance 1 (adjacent, evidence high)
- Reduced, swimming speed -> Increased, predation (non-adjacent, evidence moderate)
- Decreased, Sodium conductance 1 -> Reduced, swimming speed (non-adjacent, evidence moderate)